Curated chemical-gene interactions, Comparative Toxicogenomics Database
Organism: Sus scrofa

The compound binds to protein:
- ETFDH (PMID 17050691)

Compound: Ubiquinone (MeSH D014451)
